Pathway figure: Critical pathways of the potential Alpha-glucosidase inhibitors from RS
Paper: A systematic analysis of natural α-glucosidase inhibitors from flavonoids of Radix scutellariae using ultrafiltration UPLC-TripleTOF-MS/MS and network pharmacology. Le Wang, et al. BMC Complement Med Ther. 2020;20:72. PMC7076893, F8
Automatic matches of the figure's words to Homo sapiens gene names (unchecked): INS, INSR, PRKCD, RXRA, PDPK1
Automatic matches of the figure's words to Mus musculus gene names (unchecked): Insr, ap, Apk, Prkcd, Rxra, Ppard, Pdpk1, Pparg

Caption: Critical pathways of the potential α-glucosidase inhibitors from RS. a Type 2 diabetes mellitus pathway. b PPAR signaling pathway. The yellow nodes are the targets of potential α-glucosidase inhibitors from RS, blue nodes indicate therapeutic targets of T2D, and that pink nodes denote targets belonged to both the two groups. Red nodes represent the related α-glucosidase inhibitors
